Pathway: melatonin biosynthesis
Organism: Drosophila melanogaster (Fruit fly)

Class: Aromatic compound metabolism

Sub-pathway: melatonin from serotonin
Step 1 of 2: Arylalkylamine N-acetyltransferase-like 2, gene AANATL2, UniProt Q9VMG0, EC 2.3.1.87, 2.3.2.-
  a 2-arylethylamine + acetyl-CoA => an N-acetyl-2-arylethylamine + CoA + H(+) [RHEA:20497] PMID:11098219, PMID:24444601, PMID:26476413, PMID:31385627
  serotonin + acetyl-CoA => N-acetylserotonin + CoA + H(+) [RHEA:25217] PMID:24444601, PMID:26476413
  serotonin + butanoyl-CoA => N-butanoylserotonin + CoA + H(+) [RHEA:66164] PMID:26476413
  serotonin + hexadecanoyl-CoA => N-hexadecanoyl-serotonin + CoA + H(+) [RHEA:51384] PMID:24444601
  serotonin + octadecanoyl-CoA => N-octadecanoyl-serotonin + CoA + H(+) [RHEA:51400] PMID:24444601, PMID:26476413
  serotonin + (9Z)-octadecenoyl-CoA => N-(9Z-octadecenoyl)-serotonin + CoA + H(+) [RHEA:51392] PMID:24444601, PMID:26476413
  serotonin + (5Z,8Z,11Z,14Z)-eicosatetraenoyl-CoA => N-[(5Z,8Z,11Z,14Z)-eicosatetraenoyl]-serotonin + CoA + H(+) [RHEA:51396] PMID:24444601
  dopamine + acetyl-CoA => N-acetyldopamine + CoA + H(+) [RHEA:51388] PMID:24444601
  dopamine + hexadecanoyl-CoA => N-hexadecanoyl-dopamine + CoA + H(+) [RHEA:51376] PMID:24444601
  dopamine + (9Z)-octadecenoyl-CoA => N-(9Z-octadecanoyl)-dopamine + CoA + H(+) [RHEA:51380] PMID:24444601
  tyramine + acetyl-CoA => N-acetyltyramine + CoA + H(+) [RHEA:66136] PMID:26476413
  tyramine + butanoyl-CoA => N-butanoyltyramine + CoA + H(+) [RHEA:66156] PMID:26476413
  octopamine + acetyl-CoA => N-acetyloctopamine + CoA + H(+) [RHEA:66140] PMID:26476413
  5-methoxytryptamine + acetyl-CoA => melatonin + CoA + H(+) [RHEA:66144] PMID:26476413
  2-phenylethylamine + acetyl-CoA => N-(2-phenylethyl)acetamide + CoA + H(+) [RHEA:66148] PMID:26476413
  tryptamine + acetyl-CoA => N-acetyltryptamine + CoA + H(+) [RHEA:66196] PMID:26476413
  Regulation: When length of the acyl-CoA aliphatic chain is increased, it begins to occupy the binding site for the amine substrate, leading to non-productive amine binding which results in a decrease in the rate of catalysis (PubMed:26476413). Inhibited by tyrosol (an analog of tyramine) (PubMed:26476413). Tyramine or octopamine are not substrates when the acyl acceptor is oleoyl-CoA (PubMed:24444601).
  Evidence for the pathway: experimental (PMID:24444601)
Step 1 of 2: Arylalkylamine N-acetyltransferase 1, gene speck, UniProt Q94521, EC 2.3.1.87
  a 2-arylethylamine + acetyl-CoA = an N-acetyl-2-arylethylamine + CoA + H(+) [RHEA:20497] PMID:22716280, PMID:25406072, PMID:7498465, PMID:8901578, PMID:9703021
  serotonin + acetyl-CoA => N-acetylserotonin + CoA + H(+) [RHEA:25217] PMID:25406072, PMID:7498465, PMID:8901578
  dopamine + acetyl-CoA => N-acetyldopamine + CoA + H(+) [RHEA:51388] PMID:7498465, PMID:8901578
  tyramine + acetyl-CoA = N-acetyltyramine + CoA + H(+) [RHEA:66136] PMID:22716280, PMID:25406072
  octopamine + acetyl-CoA = N-acetyloctopamine + CoA + H(+) [RHEA:66140] PMID:25406072
  5-methoxytryptamine + acetyl-CoA = melatonin + CoA + H(+) [RHEA:66144] PMID:25406072
  2-phenylethylamine + acetyl-CoA = N-(2-phenylethyl)acetamide + CoA + H(+) [RHEA:66148] PMID:25406072
  tyramine + butanoyl-CoA = N-butanoyltyramine + CoA + H(+) [RHEA:66156] PMID:25406072
  tyramine + hexanoyl-CoA = N-hexanoyltyramine + CoA + H(+) [RHEA:66160] PMID:25406072
  tryptamine + acetyl-CoA = N-acetyltryptamine + CoA + H(+) [RHEA:66196] PMID:22716280, PMID:25406072
  dopamine + hexadecanoyl-CoA => N-hexadecanoyl-dopamine + CoA + H(+) [RHEA:51376] PMID:25406072
  dopamine + (9Z)-octadecenoyl-CoA => N-(9Z-octadecanoyl)-dopamine + CoA + H(+) [RHEA:51380] PMID:25406072
  serotonin + hexadecanoyl-CoA => N-hexadecanoyl-serotonin + CoA + H(+) [RHEA:51384] PMID:25406072
  serotonin + (9Z)-octadecenoyl-CoA => N-(9Z-octadecenoyl)-serotonin + CoA + H(+) [RHEA:51392] PMID:25406072
  serotonin + octadecanoyl-CoA => N-octadecanoyl-serotonin + CoA + H(+) [RHEA:51400] PMID:25406072
  serotonin + (5Z,8Z,11Z,14Z)-eicosatetraenoyl-CoA => N-[(5Z,8Z,11Z,14Z)-eicosatetraenoyl]-serotonin + CoA + H(+) [RHEA:51396] PMID:25406072
  Regulation: Inhibited by long-chain acyl-CoA thioesters, oleoyl-CoA (an analog of acetyl-CoA) and tyrosol (an analog of tyramine).
  Location: Cytoplasm. Nucleus
  Evidence for the pathway: experimental (PMID:25406072, PMID:7498465, PMID:8901578, PMID:9703021)
